VRK3: pathway-derived functional interactions
Reactome functional interaction network. Organism: Homo sapiens.

- VRK3 inhibits (-) [inhibition] DUSP4, DUSP6, DUSP7, MAPK1, MAPK3, MAPK7.
- VRK3 is acted on by [expression control] HSF1, STAT1, STAT3.
- VRK3 is functionally linked, without direction, to [same complex, same reaction] DUSP3.